Type: protein
Organism: Homo sapiens

Curated causal relations that act on it:
- SELENOF (Selenoprotein F) up-regulates the activity of [this protein] by binding.
  Evidence (PMID 24415556; Homo sapiens): The enzymatic activity of [this protein] is enhanced by complex formation with Sep15

Regulated entity: UGGT2
Identifier: Q9NYU1
Protein name: UDP-glucose:glycoprotein glucosyltransferase 2